Biosynthesis of cinnamycin in Streptomyces cinnamoneus

Organism: Streptomyces cinnamoneus (NCBI taxon 53446)
Biosynthetic class: ribosomal, RiPP (RiPP type Lanthipeptide; precursor peptide cinA, core CRQSCSFGPFTFVCDGNTK; thioether crosslink between residues 1 and 18; thioether crosslink between residues 4 and 14; thioether crosslink between residues 5 and 11; unknown crosslink between residues 6 and 19)
Locus: AJ536588.1. Evidence linking the locus to the compound: Knock-out studies; Enzymatic assays; Heterologous expression
Annotation: completeness complete, quality questionable.

Compounds
cinnamycin: C89H125N25O25S3, 2039.8441 Da; SMILES C[C@H]1[C@@H]2C(=O)N[C@H](C(=O)N[C@H](C(=O)N[C@H]3CSC[C@@H]4C(=O)N[C@@H](CS1)C(=O)N[C@@H](CNCCCC[C@H](NC(=O)[C@@H]([C@@H](SC[C@@H](C(=O)N[C@H](C(=O)N[C@H](C(=O)N4)CCC(=O)N)CCCNC(=N)N)N)C)NC(=O)[C@@H](NC(=O)CNC(=O)[C@@H](NC3=O)[C@@H](C(=O)O)O)CC(=O)N)C(=O)O)C(=O)N[C@H](C(=O)NCC(=O)N5CCC[C@H]5C(=O)N[C@H](C(=O)N2)CC6=CC=CC=C6)CC7=CC=CC=C7)C(C)C)CC8=CC=CC=C8; bioactivity: antibacterial; database ids pubchem:133562644

Genes, in cluster order
cinorf3 (CAD60516.1; 115 aa, - strand): Cinorf3 protein
cinorf4 (CAD60517.1; 190 aa, + strand): Cinorf4 protein. predicted role: other
CAD60518.1 (29 aa, + strand): hypothetical protein
cinorf7 (CAD60519.1; 119 aa, + strand): Cin orf7 protein. role: scaffold biosynthesis (shown by other in vivo study)
cinA (CAD60520.1; 78 aa, + strand): preprocinnamycin. role: precursor biosynthesis (shown by other in vivo study)
cinM (CAD60521.1; 1088 aa, + strand): CinM protein. role: scaffold biosynthesis (shown by activity assay); domains DUF4135, LANC_like
cinX (CAD60522.1; 325 aa, + strand): CinX protein. role: tailoring (shown by activity assay)
cinT (CAD60523.1; 309 aa, + strand): CinT protein. role: transport
cinH (CAD60524.1; 290 aa, + strand): CinH protein. role: transport
cinY (CAD60525.1; 340 aa, + strand): CinY protein
cinZ (CAD60526.1; 208 aa, - strand): CinZ protein
cinorf8 (CAD60527.1; 139 aa, + strand): Cinorf8 protein
cinorf9 (CAD60528.1; 106 aa, + strand): Cinorf9 protein
cinR (CAD60529.1; 216 aa, - strand): CinR protein. role: regulation
cinK (CAD60530.1; 354 aa, - strand): CinK protein. role: regulation
cinorf10 (CAD60531.1; 165 aa, + strand): Cinorf10 protein
cinorf11 (CAD60532.1; 396 aa, + strand): Cinorf11 protein. predicted role: other
cinR1 (CAD60533.1; 261 aa, - strand): CinR1 protein. role: regulation
cinorf12 (CAD60534.1; 163 aa, + strand): Cinorf12 protein
cinorf13 (CAD60535.1; 194 aa, + strand): Cinorf13 protein
cinorf14 (CAD60536.1; 178 aa, + strand): Cinorf14 protein

References: PMID 12642677, PMID 21770392